Curated chemical-gene interactions, Comparative Toxicogenomics Database
Organism: Mus musculus

Effects on cell and tissue processes:
- [beta-Naphthoflavone results in increased xenobiotic metabolic process] which results in decreased alkylation of the compound, in Liver (PMID 19903449)
- [Dexamethasone results in increased xenobiotic metabolic process] which results in decreased alkylation of the compound, in Liver (PMID 19903449)
- Ketoconazole inhibits the reaction [[Phenytoin results in increased xenobiotic metabolic process] which results in decreased alkylation of the compound], in Liver (PMID 19903449)
- [Methylcholanthrene results in increased xenobiotic metabolic process] which results in decreased alkylation of the compound, in Liver (PMID 19903449)
- NAD inhibits the reaction [[Phenytoin results in increased xenobiotic metabolic process] which results in decreased alkylation of the compound], in Liver (PMID 19903449)
- N-benzyl-1-aminobenzotriazole inhibits the reaction [[Phenytoin results in increased xenobiotic metabolic process] which results in decreased alkylation of the compound], in Liver (PMID 19903449)
- Nifedipine inhibits the reaction [[Phenytoin results in increased xenobiotic metabolic process] which results in decreased alkylation of the compound], in Liver (PMID 19903449)
- Orphenadrine inhibits the reaction [[Phenytoin results in increased xenobiotic metabolic process] which results in decreased alkylation of the compound], in Liver (PMID 19903449)
- [Phenytoin results in increased xenobiotic metabolic process] which results in decreased alkylation of the compound, in Liver (PMID 19903449)
- Sulfaphenazole inhibits the reaction [[Phenytoin results in increased xenobiotic metabolic process] which results in decreased alkylation of the compound], in Liver (PMID 19903449)

Compound: benzyloxyresorufin (MeSH C057754)
